ModelSEED biochemistry: compounds

Very-Long-Chain-Alkanes (cpd36984): formula C23H47R, charge 0; SMILES *CCCCCCCCCCCCCCCCCCCCCCC; synonyms a very long-chain alkane; MetaCyc Very-Long-Chain-Alkanes; reaction: Very-Long-Chain-Aldehydes <=> CO + Very-Long-Chain-Alkanes (rxn42784)
Myristoylated-Glycine-in-Proteins (cpd36985): formula C16H30NO2R, charge 0; SMILES *C(=O)CNC(=O)CCCCCCCCCCCCC; synonyms N-myristoylglycyl group; N-terminal N-tetradecanoylglycyl residue; a [protein] N-terminal N-myristoyl-glycine; an N-terminal N-myristoyl-glycyl-[protein]; an N-terminal N-tetradecanoyl-glycine-[protein]; MetaCyc Myristoylated-Glycine-in-Proteins; ChEBI 133050; reaction: Myristoyl-CoA + N-terminal-glycine <=> CoA + H+ + Myristoylated-Glycine-in-Proteins (rxn44075)
Dialkylglycerophosphoinositols (cpd36988): formula C9H16O11PR2, charge -1; SMILES *OC[C@@H](COP(=O)([O-])O[C@@H]1[C@H](O)[C@H](O)[C@@H](O)[C@H](O)[C@H]1O)O*; synonyms a dialkylglycerophosphoinositol; MetaCyc Dialkylglycerophosphoinositols; reaction: CDP-1L-myo-inositol + 1-2-Dialkylglycerols <=> CMP + H+ + Dialkylglycerophosphoinositols (rxn41353)
Egg-glycoprotein-Gp43 (cpd36992): synonyms egg glycoprotein Gp43; MetaCyc Egg-glycoprotein-Gp43; reaction: H2O + Egg-glycoprotein-Gp43 <=> Peptides-holder + Egg-glycoprotein-Gp41 (rxn43539)
Sulfurylated-sulfur-binding-protein (cpd36994): synonyms a sulfurylated sulfur-binding protein; MetaCyc Sulfurylated-sulfur-binding-protein; reaction: S + Sulfur-binding-protein <=> Sulfurylated-sulfur-binding-protein (rxn43723)
8-C-glucosyl-flavone (cpd36996): formula C21H13O9R6, charge -1; SMILES *c1c(*)c(*)c(-c2oc3c([C@@H]4O[C@H](CO)[C@@H](O)[C@H](O)[C@H]4O)c([O-])cc(O)c3c(=O)c2*)c(*)c1*; synonyms a flavone-8C-glucoside; MetaCyc 8-C-glucosyl-flavone; reaction: 3-C-gluc-tautomer-2-hydroxyflavanones <=> H2O + H+ + 8-C-glucosyl-flavone (rxn45868)
L-arginyl-3-sulfo-L-alaninyl-Peptides (cpd37003): formula C9H19N5O5RS, charge 1; SMILES *C(=O)[C@H](CS(=O)(=O)[O-])NC(=O)[C@@H]([NH3+])CCC[NH+]=C(N)N; synonyms an N-terminal L-arginiyl-3-sulfo-L-alanyl-[protein]; MetaCyc L-arginyl-3-sulfo-L-alaninyl-Peptides; reaction: Charged-ARG-tRNAs + N-terminal-L-cysteine-sulfonate <=> ARG-tRNAs + L-arginyl-3-sulfo-L-alaninyl-Peptides (rxn44922)
Hydroxy-epoxy-icosatrienoates (cpd37005): synonyms a hydroxy epoxy icosatrienoate; MetaCyc Hydroxy-epoxy-icosatrienoates; reaction: Hydroperoxy-icosatetraenoates <=> Hydroxy-epoxy-icosatrienoates (rxn43622)
Omega-methylthio-alkyl-glucosinolates (cpd37009): formula C10H18NO9RS3, charge -1; SMILES CS*CC/C(=N/OS(=O)(=O)[O-])S[C@@H]1O[C@H](CO)[C@@H](O)[C@H](O)[C@H]1O; synonyms an omega-(methylsulfanyl)-alkyl-glucosinolate; an omega-(methylthio)alkyl-glucosinolate; MetaCyc Omega-methylthio-alkyl-glucosinolates; reaction: NADPH + O2 + H+ + Omega-methylthio-alkyl-glucosinolates <=> H2O + NADP + omega-methylsulfinylalkylglucosinolate (rxn46515)
Tubulin-Heterodimers (cpd37011): synonyms an alpha/beta tubulin heterodimer; MetaCyc Tubulin-Heterodimers; reaction: H2O + ATP + Microtubules <=> ADP + Phosphate + H+ + Tubulin-Heterodimers (rxn46169)
tRNA-pseudouridine35 (cpd37016): formula C9H10N2O12P2R2, charge -2; SMILES *OP(=O)([O-])OC[C@H]1O[C@@H](c2c[nH]c(=O)[nH]c2=O)[C@H](O)[C@@H]1OP(=O)([O-])O*; synonyms a pseudouridine35 in tRNA; MetaCyc tRNA-pseudouridine35; reaction: tRNA-uridine35 <=> tRNA-pseudouridine35 (rxn43241)
m7G5-pppAm-mRNAs (cpd37019): formula C22H28N10O20P4R, charge -3; SMILES *OP(=O)([O-])O[C@H]1[C@@H](OC)[C@H](n2cnc3c(N)ncnc32)O[C@@H]1COP(=O)([O-])OP(=O)([O-])OP(=O)([O-])OC[C@H]1O[C@@H](n2c[n+](C)c3c(=O)[nH]c(N)nc32)[C@H](O)[C@@H]1O; synonyms a 5'-(N7-methyl 5'-triphosphoguanosine)-(2'-O-methyladenosine)-[mRNA]; MetaCyc m7G5-pppAm-mRNAs; reaction: S-Adenosyl-L-methionine + m7G5-pppAm-mRNAs <=> S-Adenosyl-homocysteine + H+ + m7G5-pppm6Am-mRNAs (rxn43738)
Proteins-With-C-Terminal-Ser (cpd37022): formula C3H6NO3R, charge 0; SMILES *[NH2+][C@@H](CO)C(=O)[O-]; synonyms a [protein] C-terminal L-serine; MetaCyc Proteins-With-C-Terminal-Ser; reaction: H2O + Protein-L-Ser-L-Asp <=> Proteins-With-N-Terminal-Asp + Proteins-With-C-Terminal-Ser (rxn48477)
SSEA4 (cpd37023): formula C62H105N3O36R, charge -1; SMILES *C(=O)N[C@@H](CO[C@@H]1O[C@H](CO)[C@@H](O[C@@H]2O[C@H](CO)[C@H](O[C@H]3O[C@H](CO)[C@H](O)[C@H](O[C@@H]4O[C@H](CO)[C@H](O)[C@H](O[C@@H]5O[C@H](CO)[C@H](O)[C@H](O[C@]6(C(=O)[O-])C[C@H](O)[C@@H](NC(C)=O)[C@H]([C@H](O)[C@H](O)CO)O6)[C@H]5O)[C@H]4NC(C)=O)[C@H]3O)[C@H](O)[C@H]2O)[C@H](O)[C@H]1O)[C@H](O)/C=C/CCCCCCCCCCCCC; synonyms an N-acetyl-beta-D-neuraminyl-(2->3)-beta-D-galactosyl-(1->3)-N-acetyl-beta-D-galactosaminyl-(1,3)-alpha-D-galactosyl-(1,4)-beta-D-galactosyl-(1,4)-beta-D-glucosylceramide; MetaCyc SSEA4; reaction: CMP-N-acetylneuraminate + SSEA3 <=> CMP + H+ + SSEA4 (rxn46852)
Rbo-P-Teichoic-Bacillus-peptidoglycan (cpd37025): formula C73H121N11O52P3R, charge -4; SMILES *C[C@H](OC(=O)[C@@H](C)[NH3+])[C@H](O)[C@@H](COP(=O)([O-])OC[C@@H](O)COP(=O)([O-])O[C@H]1[C@H](O)[C@H](NC(C)=O)[C@H](OC2[C@@H](CO)O[C@H](OP(=O)([O-])OC[C@H]3O[C@H](O)[C@H](NC(C)=O)[C@@H](O[C@H](C)C(=O)N[C@@H](C)C(=O)N[C@H](CCC(=O)N[C@@H](CCC[C@@H]([NH3+])C(=O)[O-])C(=O)N[C@H](C)C(=O)N[C@H](C)C(=O)[O-])C(=O)[O-])[C@@H]3O[C@@H]3O[C@H](CO)[C@@H](O)[C@H](O)[C@H]3NC(C)=O)[C@H](NC(C)=O)[C@H]2O)O[C@@H]1CO)O[C@@H]1O[C@H](CO)[C@@H](O)[C@H](O)[C@H]1O; synonyms a peptidoglycan-wall teichoic acid complex (B. subtilis W23); MetaCyc Rbo-P-Teichoic-Bacillus-peptidoglycan; reaction: H2O + GlcNAc-(1->4)-MurNAc-pentapeptide-diphosphoundecaprenol + CPD-19310 <=> 2 H+ + Bactoprenyl diphosphate + di-trans,poly-cis-Undecaprenyl phosphate + Rbo-P-Teichoic-Bacillus-peptidoglycan (rxn48016)
Protein-Arginine-MGH1 (cpd37028): formula C9H16N4O2R2, charge 2; SMILES *[NH2+][C@@H](CCCNc1[nH]c(O)c(C)[nH+]1)C(*)=O; synonyms a [protein]-L-lysine-N-2-(4,5-dihydro-4-methyl-1H-imidazol-5-one); a [protein]-L-lysine-N-MG-H1; MetaCyc Protein-Arginine-MGH1; reaction: Protein-Arginine-Imidazolidine <=> H2O + Protein-Arginine-MGH1 (rxn47770)
O-Medium-Chain-Acyl-L-Carnitines (cpd37033): formula C13H24NO4R, charge 0; SMILES *CCCCCC(=O)O[C@H](CC(=O)[O-])C[N+](C)(C)C; synonyms an O-medium-chain-acyl-L-carnitine; MetaCyc O-Medium-Chain-Acyl-L-Carnitines; reaction: H2O + O-Medium-Chain-Acyl-L-Carnitines <=> H+ + Carnitine + Medium-chain-fatty-acids (rxn44040)
CPD-20642 (cpd37037): formula C15H19N6O6R, charge 0; SMILES *[C@H](NC(=O)[C@H](Cc1c[nH]c[nH+]1)NC(=O)[C@@H]1CCC(=O)N1)C(=O)NCC(=O)[O-]; synonyms a pyroglutamyl-histidyl-L-aminoacyl-glycine tetrapeptide; pGlu-His-Xaa-Gly; MetaCyc CPD-20642; reaction: H2O + CPD-20642 <=> H+ + 5-Oxoproline + CPD-20643 (rxn46774)
CPD-16398 (cpd37038): formula C24H40O21R2, charge 0; SMILES *O[C@@H]1O[C@H](CO)[C@@H](O)[C@H](O)[C@H]1O[C@@H]1O[C@H](CO[C@@H]2O[C@H](CO)[C@@H](O)[C@H](O)[C@H]2O)[C@@H](O)[C@H](O)[C@H]1O[C@@H]1O[C@H](CO)[C@@H](O)[C@H](O)[C@H]1O*; synonyms an E. coli MDO-D-glucose; an E. coli membrane derived oligosaccharide; an E. coli osmoregulated periplasmic glucan (OPG); MetaCyc CPD-16398; reaction: L-1-PHOSPHATIDYL-ETHANOLAMINE + CPD-16398 <=> 1,2-Diacyl-sn-glycerol + CPD-16401 (rxn43428)
Man10GlcNAc2-proteins (cpd37042): formula C80H133N4O62R2, charge 1; SMILES *[NH2+][C@@H](CC(=O)NC1O[C@H](CO)[C@@H](O[C@@H]2O[C@H](CO)[C@@H](O[C@@H]3O[C@H](CO[C@H]4O[C@H](CO[C@H]5O[C@H](CO)[C@@H](O)[C@H](O)[C@@H]5O[C@H]5O[C@H](CO)[C@@H](O)[C@H](O)[C@@H]5O)[C@@H](O)[C@H](O[C@H]5O[C@H](CO[C@H]6O[C@H](CO)[C@@H](O)[C@H](O)[C@@H]6O)[C@@H](O)[C@H](O)[C@@H]5O)[C@@H]4O)[C@@H](O)[C@H](O[C@H]4O[C@H](CO[C@H]5O[C@H](CO)[C@@H](O)[C@H](O)[C@@H]5O)[C@@H](O)[C@H](O)[C@@H]4O[C@H]4O[C@H](CO)[C@@H](O)[C@H](O)[C@@H]4O[C@H]4O[C@H](CO)[C@@H](O)[C@H](O)[C@@H]4O)[C@@H]3O)[C@H](O)[C@H]2NC(C)=O)[C@H](O)[C@H]1NC(C)=O)C(*)=O; synonyms a [protein]-L-asparagine-[(mannosyl)10(N-acetylglucosaminyl)2] (isomer 8A1,2,3,4B1,2,4); an alpha-D-Man-(1->2)-alpha-D-Man-(1->2)-[alpha-D-Man-(1->6)]-alpha-D-Man-(1->3)-[alpha-D-Man-(1->2)-[alpha-D-Man-(1->6)-]-alpha-D-Man-(1->3)-[alpha-D-Man-(1->6)]-alpha-D-Man-(1->6)]-beta-D-Man-(1->4)-beta-D-GlcNAc-(1->4)-alpha-D-GlcNAc-[protein]-L-asparagine; MetaCyc Man10GlcNAc2-proteins; reaction: GDP-mannose + Man-16-Man8GlcNAc2-proteins <=> GDP + H+ + Man10GlcNAc2-proteins (rxn45760)
Proteins-hydroxyproline-arabinofuranoses (cpd37046): formula C10H15NO6R2, charge 0; SMILES *C(=O)[C@@H]1C[C@@H](OC2O[C@@H](CO)[C@H](O)[C@H]2O)CN1*; synonyms a [protein]-trans-4-(beta-L-arabinofuranosyl)oxy-L-proline; MetaCyc Proteins-hydroxyproline-arabinofuranoses; reaction: UDP-L-arabinofuranose + Protein-hydroxyprolines <=> UDP + H+ + Proteins-hydroxyproline-arabinofuranoses (rxn47059)
CPD-17425 (cpd37047): formula C2H4OR2S2, charge 0; SMILES *CSS(=O)C*; synonyms a dialkyl-thiosulfinate; MetaCyc CPD-17425; reaction: 2 Alkyl-Sulfenates <=> H2O + CPD-17425 (rxn43977)
CPD-20048 (cpd37052): formula C21H13O9R6, charge -1; SMILES *c1c(*)c(*)c(-c2oc3cc([O-])c([C@@H]4O[C@H](CO)[C@@H](O)[C@H](O)[C@H]4O)c(O)c3c(=O)c2*)c(*)c1*; synonyms a flavone-6C-glucoside; MetaCyc CPD-20048; reaction: 3-C-gluc-tautomer-2-hydroxyflavanones <=> H2O + H+ + CPD-20048 (rxn47662)
Folates (cpd37053): formula C19H17N7O5R, charge -1; SMILES *C(=O)CC[C@H](NC(=O)c1ccc(NCc2cnc3nc(N)[nH]c(=O)c3n2)cc1)C(=O)[O-]; synonyms a folate; a folic acid; MetaCyc Folates; reaction: NADP + DIHYDROFOLATE-GLU-N <=> NADPH + H+ + Folates (rxn46781)
Omega-Hydroxy-Me-Branched-Lipids (cpd37056): synonyms an omega-hydroxy-methyl-branched lipid; MetaCyc Omega-Hydroxy-Me-Branched-Lipids; reaction: O2 + 2 H+ + 2 Reduced-ferredoxins + Methyl-Branched-Lipids <=> H2O + 2 Oxidized-ferredoxins + Omega-Hydroxy-Me-Branched-Lipids (rxn40637)
Salicyl-PchE (cpd37057): formula C21H30N3O10PR2S, charge 0; SMILES *[NH2+][C@@H](COP(=O)([O-])OCC(C)(C)[C@@H](O)C(=O)NCCC(=O)NCCSC(=O)c1ccccc1O)C(*)=O; synonyms a salicyl-[PchE non-ribosomal peptide synthase]; MetaCyc Salicyl-PchE; reaction: CPD-12087 + Salicyl-PchE <=> H+ + PchE (rxn46592)
Rha3S (cpd37058): formula C6H11O8S, charge -1; SMILES C[C@@H]1O[C@@H](O)[C@H](O)[C@H](OS(=O)(=O)[O-])[C@H]1O; InChIKey PHTKRPBOKDCSPW-HGVZOGFYSA-M; synonyms alpha-L-rhamnopyranose 3-sulfate; MetaCyc Rha3S; reaction: H2O + 4-deoxy-L-threo-hex-4-enopyranosiduronate-alpha-L-rhamnopyranose 3-sulfate <=> 5-Dehydro-4-deoxy-D-glucuronate + Rha3S (rxn48317)
CPD-18612 (cpd37061): formula C75H142O5R6, charge 0; SMILES *CCCCCCCCCCCCCCC[C@H](C[C@@H](CCCC[C@H](C)[C@@H](C*)OC)OC(=O)[C@H](C)C[C@H](C)C[C@H](C)C[C@H](*)CCCCCCCCCCCCC*)OC(=O)[C@H](C)C[C@H](C)C[C@H](C)C[C@H](*)CCCCCCCCCCCCC*; synonyms DIM A; a dimycocerosyl phthiocerol; MetaCyc CPD-18612; reaction: Phthiocerols + 2 mycocerosyl-MAS <=> 2 ACP + CPD-18612 (rxn45242)
Peptides-with-Lys-Lys-bond (cpd37063): formula C16H31N6O4R4, charge 3; SMILES *[NH2+][C@@H](*)C(=O)N[C@@H](CCCC[NH3+])C(=O)N[C@@H](CCCC[NH3+])C(=O)N[C@@H](*)C(*)=O; synonyms a peptide with an internal Lys-Lys bond; MetaCyc Peptides-with-Lys-Lys-bond; reaction: H2O + Peptides-with-Lys-Lys-bond <=> N-Terminal amino acid + Peptide-with-C-terminal-Lysine-Lysine (rxn46308)
Carboxypeptidase-A-Substrates (cpd37065): formula C4H5N2O3R3, charge 0; SMILES *[NH2+][C@@H](*)C(=O)N[C@@H](*)C(=O)[O-]; synonyms a carboxypeptidase A substrate; MetaCyc Carboxypeptidase-A-Substrates; reaction: H2O + Carboxypeptidase-A-Substrates <=> L-Amino-Acids + Peptides-holder (rxn47741)
N-terminal-L-Serine-Histone-H4 (cpd37067): formula C3H7NO2R, charge 1; SMILES *C(=O)[C@@H]([NH3+])CO; synonyms an N-terminal-L-seryl-[histone H4]; MetaCyc N-terminal-L-Serine-Histone-H4; reaction: Acetyl-CoA + N-terminal-L-Serine-Histone-H4 <=> CoA + H+ + N-terminal-N-Ac-L-Serine-Histone-4 (rxn45539)
Man-12-Man-12-Man-Proteins (cpd37069): formula C21H35NO17R3, charge 1; SMILES *[NH2+][C@H](C(*)=O)C(*)O[C@H]1O[C@H](CO)[C@@H](O)[C@H](O)[C@@H]1O[C@H]1O[C@H](CO)[C@@H](O)[C@H](O)[C@@H]1O[C@H]1O[C@H](CO)[C@@H](O)[C@H](O)[C@@H]1O; synonyms an alpha-D-Man-(1->2)-alpha-D-Man-(1->2)-alpha-D-Man-3-O-(Ser/Thr)-[protein]; MetaCyc Man-12-Man-12-Man-Proteins; reaction: GDP-mannose + Man-12-Man-12-Man-Proteins <=> GDP + H+ (rxn44491)